A drug group

Class:
- Metabolizing enzyme substrate
- DG01642  CYP2C9 substrate
- DG01633  CYP3A/CYP3A4 substrate
- DG02913  CYP3A4 substrate

The drug group described above: Siponimod
KEGG drug group DG03018

Members:
- D11460  Siponimod (USAN/INN)
- D11072  Siponimod fumarate (USAN); Siponimod fumaric acid (JAN)  <JP/US>

Comment:
- ATC code: L04AE03
